Ortholog: G protein-coupled receptor 50
KEGG ortholog K04287
Symbol: GPR50

Pathways:
- Neuroactive ligand-receptor interaction (map04080)

Functional classification:
- KEGG Orthology (KO) > Brite Hierarchies > Protein families: signaling and cellular processes > G protein-coupled receptors
- G protein-coupled receptors > Rhodopsin family > Others > Orphan GPCRs / unclassified GPCRs

Genes in model organisms:
- Homo sapiens (human): GPR50
- Mus musculus (house mouse): Gpr50
- Rattus norvegicus (rat): Gpr50

References:
- Bhattacharyya S et al. Sequence variants in the melatonin-related receptor gene (GPR50) associate with circulating triglyceride and HDL levels. J Lipid Res 47:761-6 (2006) doi:10.1194/jlr.M500338-JLR200
